Reaction: (4R,5R)-1,2-dithiane-4,5-diol (MNXM1105777) + Menaquinone (MNXM97071) + H2O (WATER) = L-1,4-dithiothreitol (MNXM735884) + 2,3-epoxymenaquinone (MNXM741737)
Mass and charge balanced.

The same reaction in each source database:
- KEGG: 2,3-Epoxymenaquinone + Dithiothreitol <=> Menaquinone + Oxidized dithiothreitol + H2O

Names: menaquinone:oxidized-dithiothreitol oxidoreductase; vitamin-K-epoxide reductase (warfarin-sensitive)
EC numbers: 1.17.4.4 (vitamin-K-epoxide reductase (warfarin-sensitive))
Source identifiers: KEGG R09992
MetaNetX MNXR143688
